RHEA:37567: a 1-acyl-sn-glycero-3-phospho-L-serine + (9Z,12Z)-octadecadienoyl-CoA = 1-acyl-2-(9Z,12Z-octadecadienoyl)-sn-glycero-3-phospho-L-serine + CoA

Participants:
- a 1-acyl-sn-glycero-3-phospho-L-serine [1-acyl-sn-glycero-3-phosphoserine(1−)]: CHEBI:64379; formula C7H12NO9PR, charge -1; SMILES *C(=O)OC[C@@H](O)COP(=O)([O-])OC[C@H]([NH3+])C(=O)[O-]
- (9Z,12Z)-octadecadienoyl-CoA [linoleoyl-CoA(4−)]: CHEBI:57383; formula C39H62N7O17P3S, charge -4; SMILES CCCCC/C=C\C/C=C\CCCCCCCC(=O)SCCNC(=O)CCNC(=O)[C@H](O)C(C)(C)COP(=O)([O-])OP(=O)([O-])OC[C@H]1O[C@@H](n2cnc3c(N)ncnc32)[C@H](O)[C@@H]1OP(=O)([O-])[O-]
- 1-acyl-2-(9Z,12Z-octadecadienoyl)-sn-glycero-3-phospho-L-serine [1-acyl-2-linoleoyl-sn-glycero-3-phosphoserine(1−)]: CHEBI:75066; formula C25H42NO10PR, charge -1; SMILES *C(=O)OC[C@H](COP(=O)([O-])OC[C@H]([NH3+])C(=O)[O-])OC(=O)CCCCCCC/C=C\C/C=C\CCCCC
- CoA [coenzyme A(4−)]: CHEBI:57287; formula C21H32N7O16P3S, charge -4; SMILES CC(C)(COP(=O)([O-])OP(=O)([O-])OC[C@H]1O[C@@H](n2cnc3c(N)ncnc32)[C@H](O)[C@@H]1OP(=O)([O-])[O-])[C@@H](O)C(=O)NCCC(=O)NCCS
Reaction SMILES (left to right): *C(=O)OC[C@@H](O)COP(=O)([O-])OC[C@H]([NH3+])C(=O)[O-].CCCCC/C=C\C/C=C\CCCCCCCC(=O)SCCNC(=O)CCNC(=O)[C@H](O)C(C)(C)COP(=O)([O-])OP(=O)([O-])OC[C@H]1O[C@@H](N2C=NC3=C2N=CN=C3N)[C@H](O)[C@@H]1OP(=O)([O-])[O-]>>*C(=O)OC[C@H](COP(=O)([O-])OC[C@H]([NH3+])C(=O)[O-])OC(=O)CCCCCCC/C=C\C/C=C\CCCCC.CC(C)(COP(=O)([O-])OP(=O)([O-])OC[C@H]1O[C@@H](N2C=NC3=C2N=CN=C3N)[C@H](O)[C@@H]1OP(=O)([O-])[O-])[C@@H](O)C(=O)NCCC(=O)NCCS
Status: approved, chemically balanced.
Gene Ontology function: GO:0106263 1-acylglycerophosphoserine O-acyltransferase activity
Specific form of: a 1-acyl-sn-glycero-3-phospho-L-serine + an acyl-CoA = a 1,2-diacyl-sn-glycero-3-phospho-L-serine + CoA (RHEA:33191)
General form of 2 reaction(s):
- 1-(9Z-octadecenoyl)-sn-glycero-3-phospho-L-serine + (9Z,12Z)-octadecadienoyl-CoA = 1-(9Z-octadecenoyl)-2-(9Z,12Z-octadienoyl)-sn-glycero-3-phospho-L-serine + CoA (RHEA:37375)
- 1-hexadecanoyl-sn-glycero-3-phospho-L-serine + (9Z,12Z)-octadecadienoyl-CoA = 1-hexadecanoyl-2-(9Z,12Z-octadecadienoyl)-sn-glycero-3-phospho-L-serine + CoA (RHEA:37535)

Enzymes curated in Swiss-Prot (4 proteins, 4 organisms):
- Homo sapiens (Human): LPCAT3, Lysophospholipid acyltransferase 5 (Q6P1A2; physiological direction left-to-right; experimental; PMID:18782225)
- Bos taurus (Bovine): LPCAT3, Lysophospholipid acyltransferase 5 (Q3SZL3; physiological direction left-to-right; by similarity)
- Mus musculus (Mouse): Lpcat3, Lysophospholipid acyltransferase 5 (Q91V01; physiological direction left-to-right; by similarity)
- Rattus norvegicus (Rat): Lpcat3, Lysophospholipid acyltransferase 5 (Q5FVN0; physiological direction left-to-right; by similarity)

Literature: PMID:18782225
